Regulon: MlnR regulon
Species: Azoarcus sp. EbN1
Database: RegPrecise 3
Biological process: Malonate metabolism
Regulator family: GntR/Others
Regulator locus tag: ebA3736
Regulog: MlnR - Various betaproteobacteria
Regulator type: Transcription factor
Size: 6 genes in 2 operons
Method: comparative genomics reconstruction; positions are relative to the first gene's start codon

Regulated operons:
- mutB-ebA3739-meaB-pccB-pccA. Site: GCACTCATAATTATGGATAA at -298 (score 5.9). Genes: mutB (ebA3738): Methylmalonyl-CoA mutase (EC 5.4.99.2); ebA3739: hypothetical protein; meaB (ebA3741): auxiliary metallochaperone, involved in the protection and assembly of methylmalonyl-CoA mutase; pccB (ebA3742): Propionyl-CoA carboxylase carboxyl transferase subunit (EC 6.4.1.3); pccA (ebA3743): Propionyl-CoA carboxylase, alpha subunit.
- mlnR. Site: TTATCCATAATTATGAGTGC at -74 (score 5.9). Genes: mlnR (ebA3736): Transcriptional regulator of malonate metabolism, GntR family.
